Caption: Both the EMP (red) and the OPP (blue) pathways share intermediates with the Calvin–Benson cycle (circled in red), but not the ED (green) pathway. The EMP and OPP pathways might thus form futile cycles under, for example, mixotrophic conditions when glycolytic route and CO2 fixation via the Calvin–Benson cycle run in parallel. This is not true for the ED pathway.
Paper: The Entner–Doudoroff pathway is an overlooked glycolytic route in cyanobacteria and plants. Xi Chen, et al. Proc Natl Acad Sci U S A. 2016 May 10;113(19):5441-5446. PMC4868481, SF7
Pathway figure: Both the EMP (red) and the OPP (blue) pathways share intermediates with the Calvin–Benson cycle (circled in red), but not the ED (green) pathway
